Diazoxide
Gallus gallus, Comparative Toxicogenomics Database, MeSH D003981

Interactions in context:
- Diazoxide inhibits the reaction [Acetylcholine results in increased secretion of INS protein] (PMID 12734786)
